Pathway figure: Speibonoxamine (spb) biosynthetic gene cluster in the K
Paper: Novel South African Rare Actinomycete Kribbella speibonae Strain SK5: A Prolific Producer of Hydroxamate Siderophores including New Dehydroxylated Congeners. Kojo Sekyi Acquah, et al. Molecules. 2020 Jul;25(13):2979. PMC7411998, F3
Automatic matches of the figure's words to Homo sapiens gene names (unchecked): ATR

Caption: (A) Speibonoxamine (spb) biosynthetic gene cluster in the K. speibonae strain SK5; (B) proposed biosynthetic pathway of 1–4.
